MNXR169233: protein-S-isoprenylcysteine alpha-carbonyl methylesterase

Reaction: [protein]-C-terminal S-[(2E,6E)-farnesyl]-L-cysteine + methanol = [protein]-C-terminal S-[(2E,6E)-farnesyl]-L-cysteine methyl ester + H2O
Not balanced or not checked.
Compounds:
- [protein]-C-terminal S-[(2E,6E)-farnesyl]-L-cysteine (MNXM1090421; rheaG:12125)
- methanol (MNXM729799; chebi:17790), CH4O, charge 0, SMILES [H]OC([H])([H])[H]
- [protein]-C-terminal S-[(2E,6E)-farnesyl]-L-cysteine methyl ester (MNXM1090422; rheaG:12126)
- H2O (WATER; mnx:WATER), H2O, charge 0, SMILES [H]O[H]
EC numbers: 3.1.1.n2 (protein-S-isoprenylcysteine alpha-carbonyl methylesterase)

The same reaction in each source database:
- Rhea 48520: [protein]-C-terminal S-[(2E,6E)-farnesyl]-L-cysteine methyl ester + H2O = [protein]-C-terminal S-[(2E,6E)-farnesyl]-L-cysteine + methanol + H(+)
